Serotonin
Lampetra fluviatilis, Comparative Toxicogenomics Database, MeSH D012701

Interactions in context:
- cypermethrin inhibits the reaction [Serotonin affects the activity of TAC1 protein] (PMID 11487621)
